TLR4 signaling to NFKB
NF-κB, the first quarter-century: remarkable progress and outstanding questions. Matthew S. Hayden, et al. Genes Dev. 2012 Feb 1;26(3):203-234. PMC3278889, F4

TLR4 signaling to NF-κB. Both TLR and IL-1R receptor families are defined by the presence of cytoplasmic TIR (Toll IL-1R) domains. Upon ligand binding, TIR domains mediate the recruitment of TIR-containing adapter proteins such as MyD88, TRIF, Mal, or TRAM (). TLR4, which responds to bacterial lipopolysaccharide, has a complex bifurcating signaling scheme. MyD88 is the prototypical TIR adapter and is used in all characterized TLR signaling pathways, with the exception of TLR3. TLR4 recognizes LPS bound to either LPS-binding protein or MD2, and signaling is also dependent on the glycoprotein CD14. Formation of a complex between LPS and TLR4:MD2:CD14 results in the homodimerization of TLR4 and recruitment of the TIR-containing adapters Mal and TRAM. Mal serves as an adapter to recruit MyD88 to TLR4, while TRAM is an adapter between TLR4 and TRIF. Following recruitment to the receptor complex, dimerized MyD88 recruits IL-1R-associated kinases-4 (IRAK-4) through the DD of MyD88 and IRAK-4. IRAK-4 recruits IRAK-1, and the IRAK-1:IRAK-4 complex is responsible for binding to TRAF6. TRAF6, in turn, recruits the TAK1 and IKK complexes, leading to activation of NF-κB. TRIF, recruited by TRAM, predominantly activates the interferon pathway through an N-terminal TRAF3-binding motif. TRAF3 recruits the IKK family members IKKɛ and TBK1, which phosphorylate IRF3, leading to the induction of type I interferons. TRIF may also induce NF-κB activation through a C-terminal RHIM (RIP homology interaction motif) domain capable of recruiting RIP1 and also the IKK complex ().

Text mining of the figure suggests these Homo sapiens genes: TLR4, MAL, MYD88, IRF3, TRAF6, TAB2, TAB1
